Caption: A simplified overview (a modified schema from []) of some molecular events (and potential drug targets) involved in bacterial autophagy. For example, the increase in intracellular calcium concentration leads to thea activation of calpains, which inhibit autophagy. Inhibitors of calcium or calpain could therefore interfere with the autophagic pathway. Inflammatory mediators, such as cytokines, trigger PI3K activation, leading to a decrease in autophage through effects on mTORC1. PI3K inhibitors or rapamycin treatment to inhibit mTORC1 enhances autophagy. Glucose starvation, which can be induced by stress, activates AMPK, leading to the inhibition of mTORC1 and the stimulation of autophagy. Membrane damage by pore-forming toxins induces starvation responses []. Loss of cellular potassium from perforated cells leads to the failure of nutrient transport and transient drop of ATP, thus activating cellular nutrient and energy sensors GCN2 and AMPK, subsequent phosphorylation of ElF2α and deactivation of mTORC1. Bacterial toxins, such as those with adenylate cyclase activity (ACs), enhance cAMP production, leading to an activation of the inositol pathway. InsP3 inhibits autophagy, and drugs such as lithium (Li) and valproic acid block the inositol cycle, restoring autophagy. The overproduction of cAMP activates the PKA pathway, potentially impairing the localization of Atg1 and Atg13 to the phagophore assembly site, resulting in defective autophagy. Motifs from bacteria or endotoxins are recognized by TLRs, which activate numerous pathways. For example, those triggering the HO-1 pathway can activate autophagy by activating mitochondrial ROS and p38 MAPK. However, endotoxins can induce oxygen stress and ROS overproduction, via the TLRs, either enhancing or inhibiting autophagy. Antioxidants, such as catalase and resveratrol, strongly enhance or restore the autophagic pathway.
Paper: Interactions between Autophagy and Bacterial Toxins: Targets for Therapy?. Jacques Mathieu. Toxins (Basel). 2015 Aug;7(8):2918-2958. PMC4549733, F3
Pathway figure: Simplified overview (a modified schema from []) of some molecular events (and potential drug targets) involved in bacterial autophagy
